DNA containing a base with lesion (cpd25333) in ModelSEED biochemistry

formula C15H21O19P4R5, charge -4; SMILES *OP(=O)([O-])OC[C@H]1O[C@@H](*)C[C@@H]1OP(=O)([O-])OC[C@H]1O[C@@H](*)C[C@@H]1OP(=O)([O-])OC[C@H]1O[C@@H](*)C[C@@H]1OP(=O)([O-])O*

MetaCyc CPD-8521

Consumed in:
- H2O + DNA containing a base with lesion <=> base with lesion + DNA-containing-abasic-Sites (rxn25993, EC 3.2.2.28)
- H2O + DNA containing a base with lesion <=> DNA-containing-abasic-Sites + Modified-Bases (rxn46760, EC 3.2.2.28)